# Arginine and proline metabolism

Organism: Saccharomyces cerevisiae S288C
Source: YMDB

## Reactions of these enzymes among the pathway's metabolites
1. Ammonia + L-Glutamic acid + Adenosine triphosphate => L-Glutamine + ADP + phosphate; enzyme: Glutamine synthetase (GLN1)
2. Adenosine triphosphate + N-acetyl-L-glutamic acid => N-Acetyl-L-glutamyl 5-phosphate + ADP; enzyme: Protein ARG5,6, mitochondrial (ARG5)
3. Adenosine triphosphate + Citrulline + L-Aspartic acid => Pyrophosphate + Adenosine monophosphate + Argininosuccinic acid; enzyme: Argininosuccinate synthase (ARG1)
4. Argininosuccinic acid => Fumaric acid + L-Arginine; enzyme: Argininosuccinate lyase (ARG4)
5. Adenosine triphosphate + L-Glutamic acid => L-Glutamic acid 5-phosphate + ADP; enzyme: Glutamate 5-kinase (PRO1)
6. S-Adenosyl-L-methionine + hydron => S-Adenosylmethioninamine + Carbon dioxide; enzyme: S-adenosylmethionine decarboxylase proenzyme (SPE2)
7. hydron + S-Adenosylmethionine => S-Adenosylmethioninamine + Carbon dioxide; enzyme: S-adenosylmethionine decarboxylase proenzyme (SPE2)

## Proteins
Glutamine synthetase (GLN1, YPR035W, P32288); Urea amidolyase (DUR1, YBR208C, P32528); Arginase (CAR1, YPL111W, P00812); Potassium-activated aldehyde dehydrogenase, mitochondrial (ALD4, YOR374W, P46367); Magnesium-activated aldehyde dehydrogenase, cytosolic (ALD6, YPL061W, P54115); Acetylornithine aminotransferase, mitochondrial (ARG8, YOL140W, P18544); Arginine biosynthesis bifunctional protein ArgJ, mitochondrial (ARG7, YMR062C, Q04728); Amino-acid acetyltransferase, mitochondrial (ARG2, YJL071W, P40360); Protein ARG5,6, mitochondrial (ARG5, YER069W, Q01217); Argininosuccinate synthase (ARG1, YOL058W, P22768); Argininosuccinate lyase (ARG4, YHR018C, P04076); Ornithine carbamoyltransferase (ARG3, YJL088W, P05150); Cytosine deaminase (FCY1, YPR062W, Q12178); NAD-specific glutamate dehydrogenase (GDH2, YDL215C, P33327); NADP-specific glutamate dehydrogenase 2 (GDH3, YAL062W, P39708); NADP-specific glutamate dehydrogenase 1 (GDH1, YOR375C, P07262); Probable amidase (AMD2, YDR242W, P22580); Glutamate 5-kinase (PRO1, YDR300C, P32264); Aldehyde dehydrogenase 1, mitochondrial (ALD1, P22281); Spermine synthase (SPE4, YLR146C, Q12455); Spermidine synthase (SPE3, YPR069C, Q12074); S-adenosylmethionine decarboxylase proenzyme (SPE2, YOL052C, P21182); Ornithine decarboxylase (SPE1, YKL184W, P08432); Delta-1-pyrroline-5-carboxylate dehydrogenase, mitochondrial (PUT2, YHR037W, P07275); Proline dehydrogenase, mitochondrial (PUT1, YLR142W, P09368); Pyrroline-5-carboxylate reductase (PRO3, YER023W, P32263); Gamma-glutamyl phosphate reductase (PRO2, YOR323C, P54885); Aspartate aminotransferase, mitochondrial (AAT1, YKL106W, Q01802); Aspartate aminotransferase, cytoplasmic (AAT2, YLR027C, P23542); Ornithine aminotransferase (CAR2, YLR438W, P07991)

## Metabolites
L-Glutamine; Urea; N-Acetylornithine; Glyoxylic acid; L-aspartic 4-semialdehyde; 1,3-Diaminopropane; N-Acetyl-L-glutamyl 5-phosphate; Argininosuccinic acid; Citrulline; N-acetyl-L-glutamic acid; Carbamoylphosphate; Ammonia; Fumaric acid; urea-1-carboxylic acid; S-Adenosylmethioninamine; Putrescine; Pyruvic acid; 4-acetamidobutanal; Spermine; Spermidine; L-Glutamic acid 5-phosphate; 1-Pyrroline-5-carboxylic acid; N-Acetyl-L-glutamate 5-semialdehyde; L-Glutamic acid; S-Adenosylmethionine; gamma-Aminobutyric acid; L-Proline; 1-Pyrroline-5-carboxylate; S-Adenosyl-L-methionine; 4-Acetamidobutanoic acid; 4-Coumaroyl-CoA; 2-Acetamido-5-oxopentanoic acid; 4-guanidinobutanoic acid; 4-guanidinobutanamide; 4-aminobutanal; L-Arginine; (N(omega)-L-arginino)succinic acid; L-4-hydroxyglutamic semialdehyde; trans-4-hydroxy-L-proline; N-Acetylputrescine; L-Aspartic acid; D-Proline; Carbon dioxide; l-Glutamic-gamma-semialdehyde; (5-Deoxy-5-adenosyl)(3-aminopropyl)methylsulfonium; no; L-aspartate 4-semialdehyde; 4-acetamidobutanoate; Glyoxylate; fumarate(2-); pyruvate; gamma-Aminobutyrate; N-acetyl-L-glutamate(2-)